Amisulpride Drug Metabolism Action Pathway (PW145702)

Organism: Homo sapiens
Category: Drug Action

Compounds and other labels in the diagram
Amisulpride